Organism: Homo sapiens
Source: miRTarBase
Content: experimentally tested microRNA to target interactions; genes are those of the organism named

Repressed targets with strong evidence (11):
- BECN1 (beclin 1): qRT-PCR, Luciferase reporter assay, Western blot (site UAACUGAGUUGAAUUGAGAUUG, AGAGAUU); Luciferase reporter assay (site UUUGAGACAUUAUGGAGAGAUUU); PMID 24681041, 27158405
- CSNK2A1 (casein kinase 2 alpha 1): Immunoblot, Luciferase reporter assay, qRT-PCR, Western blot (site ucgugcucuucuccagagauua); PMID 23137536
- FOXM1 (forkhead box M1): Luciferase reporter assay, Western blot; PMID 28225180
- HDAC8 (histone deacetylase 8): Flow, Luciferase reporter assay, qRT-PCR, Western blot; PMID 26408293
- JUN (Jun proto-oncogene, AP-1 transcription factor subunit): Luciferase reporter assay; PMID 27173017
- KRAS (KRas proto-oncogene, GTPase): Luciferase reporter assay, qRT-PCR, Western blot (site AAGAUUUGUUUUUGUAGAGAUUUUA, AAGAUUUGUUUUUGUCACAGUUUUA ); PMID 21878506
- MALAT1 (metastasis associated lung adenocarcinoma transcript 1): Luciferase reporter assay, Western blotting, Immunoprecipitaion (IP), qRT-PCR, Flow cytometry; PMID 33030583
- PARP1 (poly(ADP-ribose) polymerase 1): Luciferase reporter assay, qRT-PCR, Western blot (site GAGAAAAGGCUGGAGAGAGAUUC, GAGAAAAGGCUGGAGAcAcAcUC); PMID 28281524
- PBK (PDZ binding kinase): Luciferase reporter assay, Western blot; PMID 28373071
- SMAD3 (SMAD family member 3): Luciferase reporter assay, Western blotting, Immunoprecipitaion (IP), qRT-PCR (site CAGCUCAAAUGUGAUGAGAUUU); PMID 32668597
- UGT2B7 (UDP glucuronosyltransferase family 2 member B7): Luciferase reporter assay, qRT-PCR, Western blot; PMID 27474751

Weak evidence from HITS-CLIP, PMID 19536157 (15):
- DNAJC9 (DnaJ heat shock protein family (Hsp40) member C9)
- SOCS6 (suppressor of cytokine signaling 6)
- CDC42BPA (CDC42 binding protein kinase alpha)
- KCNJ6 (potassium inwardly rectifying channel subfamily J member 6)
- CCDC59 (coiled-coil domain containing 59)
- LHX5 (LIM homeobox 5)
- PRPF38A (pre-mRNA processing factor 38A)
- LIPG (lipase G, endothelial type)
- METTL15 (methyltransferase 15, mitochondrial 12S rRNA N4-cytidine)
- TMEM131L (transmembrane 131 like)
- PRKCH (protein kinase C eta)
- ESCO1 (establishment of sister chromatid cohesion N-acetyltransferase 1)
- ACOX1 (acyl-CoA oxidase 1)
- ARPC4 (actin related protein 2/3 complex subunit 4)
- NLRC5 (NLR family CARD domain containing 5)

Weak evidence from HITS-CLIP, PMID 23313552 (11):
QPCTL, NSA2, ARL6IP1, MRNIP, TPM3, SLC26A2, RNASEH2B, AS3MT, NKD1, ZNF566, C3

Weak evidence from HITS-CLIP, PMID 23824327 (61):
ABCC12, AKIP1, ANP32E, APAF1, C1GALT1, CAPN7, CDK12, CDK6, CENPL, CENPM, CENPN, CFAP418, COL4A4, DRC2, ELOB, EXOC5, FAM117B, FAM216B, FBXL20, FGF10, FZD9, GRIN2A, HACD4, HCFC2, IER5,
IMP4, LZIC, MED28, MMUT, MOSMO, MPPE1, NGRN, NNT, NUP214, P2RX7, PDZD4, POGLUT3, RHOG, S100A7A, SLC19A3, SLU7, SMAD1, SORD, SP4, SSBP2, TCEANC2, TIMM29, TM9SF3, TM9SF4, TMEM178B,
UGT2B28, UNC119B, WRN, ZBED1, ZBTB38, ZBTB7A, ZDHHC9, ZNF324B, ZNF431, ZNF583, ZWINT

Weak evidence from HITS-CLIP, PMID 24906430 (1):
ACSM2A

Weak evidence from HITS-CLIP, PMID 27418678 (1):
- HOXD12 (homeobox D12)

Weak evidence from PAR-CLIP, PMID 20371350 (3):
DCAF12, DEK, KLHL15

Weak evidence from PAR-CLIP, PMID 21572407 (7):
- PRKAB2 (protein kinase AMP-activated non-catalytic subunit beta 2)
- MCM4 (minichromosome maintenance complex component 4)
- PPP2CB (protein phosphatase 2 catalytic subunit beta)
- MAP3K21 (mitogen-activated protein kinase kinase kinase 21)
- PGM3 (phosphoglucomutase 3)
- ZIC5 (Zic family zinc finger 5)
- NKAPD1 (NKAP domain containing 1)

Weak evidence from PAR-CLIP, PMID 22012620 (4):
C6orf132, GABPB1, RBM47, SDR16C5

Weak evidence from PAR-CLIP, PMID 22100165 (5):
- ABLIM1 (actin binding LIM protein 1)
- HINT1 (histidine triad nucleotide binding protein 1)
- KLF12 (KLF transcription factor 12)
- TUT4 (terminal uridylyl transferase 4)
- ZFAND5 (zinc finger AN1-type containing 5)

Weak evidence from PAR-CLIP, PMID 22291592 (1):
- OXGR1 (oxoglutarate receptor 1)

Weak evidence from PAR-CLIP, PMID 23446348 (6):
- FZD5 (frizzled class receptor 5)
- RIMS3 (regulating synaptic membrane exocytosis 3)
- CD84 (CD84 molecule)
- UBXN2A (UBX domain protein 2A)
- MAPK1 (mitogen-activated protein kinase 1)
- MON1B (MON1 vesicular trafficking associated B)

Weak evidence from PAR-CLIP, PMID 23592263 (5):
- BEX3 (brain expressed X-linked 3)
- GUF1 (GTP binding elongation factor GUF1)
- MID1 (midline 1)
- P2RY2 (purinergic receptor P2Y2)
- TECPR2 (tectonin beta-propeller repeat containing 2)

Weak evidence from PAR-CLIP, PMID 24398324 (2):
- DNAJB9 (DnaJ heat shock protein family (Hsp40) member B9)
- CDK4 (cyclin dependent kinase 4)

Weak evidence from PAR-CLIP, PMID 26701625 (2):
- MEPCE (methylphosphate capping enzyme)
- NUP98 (nucleoporin 98 and 96 precursor)

Weak evidence from PAR-CLIP, PMID 27292025 (4):
- ARHGEF26 (Rho guanine nucleotide exchange factor 26)
- MSRB1 (methionine sulfoxide reductase B1)
- EPHA6 (EPH receptor A6)
- DCAF16 (DDB1 and CUL4 associated factor 16)

microRNA: hsa-miR-216b-5p
